NME7: pathway-derived functional interactions
Reactome functional interaction network. Organism: Homo sapiens.

- NME7 is functionally linked, without direction, to [same complex, shared input] ACTR1A, AKAP9, ALMS1, CCP110, CDK1, CDK5RAP2, CEP131, CEP135, CEP152, CEP164, CEP192, CEP250, CEP290, CEP41, CEP43, CEP57, CEP63, CEP70, CEP72, CEP76, CEP78, CETN2, CKAP5, CLASP1, CNTRL, CPAP, CSNK1D, CSNK1E, DCTN1, DCTN2, DCTN3, DYNC1H1, DYNC1I2, DYNLL1, HAUS1, HAUS2, HAUS3, HAUS4, HAUS5, HAUS6, HAUS7, HAUS8, HSP90AA1, MAPRE1, NDE1, NEDD1, NEK2, NINL, NUMA1, ODF2, OFD1, PAFAH1B1, PCM1, PCNT, PLK1, PLK4, PPP2R1A, PRKACA, PRKAR2B, SDCCAG8, SFI1, SSNA1, TUBA1A, TUBA4A, TUBB, TUBB4A, TUBB4B, TUBG1, YWHAE, YWHAG.
- NME7 is functionally linked, without direction, to [same complex] MZT1, MZT2A, MZT2B, TUBG2, TUBGCP2, TUBGCP3, TUBGCP4, TUBGCP5, TUBGCP6.